One lipid class (a kind of Ganglioside GD2), from SwissLipids.
SMILES: [C@@]1(O[C@H]2[C@H]([C@H](O[C@H]([C@@H]2O)O[C@@H]3[C@H](O[C@@H](OC[C@@H]([C@@H](CCCCCCCCCCCCCCCCC)O)NC(=O)*)[C@@H]([C@H]3O)O)CO)CO)O[C@H]4[C@@H]([C@H]([C@@H](O)[C@H](O4)CO)O)NC(C)=O)(O[C@]([C@H](NC(=O)C)[C@H](C1)O)([C@@H]([C@H](O[C@]5(O[C@]([C@@H]([C@H](C5)O)NC(C)=O)([C@@H]([C@@H](CO)O)O)[H])C([O-])=O)CO)O)[H])C([O-])=O

The entry described above is Ganglioside GD2(d20:0).